Notch

Organism: Homo sapiens
Source: NetPath / Institute of Bioinformatics

Steps (the source gives no order; links and order are inferred where one step's product is used by another):

Step 1. Transport
Reaction: NOTCH1 [Golgi apparatus] => NOTCH1 [plasma membrane]
Evidence (PubMed): 9244302, 9653148
Leads to: step 2

Step 2. Transport
Reaction: NOTCH1 [plasma membrane] => NOTCH1 [Nucleus]
Evidence (PubMed): 11518718, 10899933

Step 3. Binding
Participants: FHL1, RING1
Evidence (PubMed): 14999091

Step 4. Binding
Participants: NOTCH2, RBPJ
Evidence (PubMed): 11518718, 9032325

Step 5. Binding
Participants: NOTCH1, DLL1
Compartment: extracellular region
Evidence (PubMed): 11006133

Step 6. Transport
Reaction: NOTCH4 [plasma membrane] => NOTCH4 [Nucleus]
Evidence (PubMed): 11518718

Step 7. Binding
Participants: NOTCH2, JAG2
Compartment: extracellular region
Evidence (PubMed): 10958687

Step 8. Binding
Participants: HEY1, FBXW7
Evidence (PubMed): 11585921

Step 9. Binding
Participants: EP300, DTX1
Compartment: Nucleus
Evidence (PubMed): 11564735

Step 10. Binding
Participants: JAK2, HES1
Compartment: Nucleus
Evidence (PubMed): 15156153

Step 11. Binding
Participants: DLL1, NOTCH3
Compartment: extracellular region
Evidence (PubMed): 11006133

Step 12. Binding
Participants: TCF3, SKP2
Evidence (PubMed): 14592976

Step 13. Binding
Participants: SPEN, RBPJ
Compartment: Nucleus
Evidence (PubMed): 12374742, 12594956

Step 14. Binding
Participants: NOTCH1, MEF2C
Evidence (PubMed): 10082551

Step 15. Binding
Participants: NOTCH2, MAML1
Compartment: Nucleus
Evidence (PubMed): 11101851

Step 16. Binding
Participants: EP300, NOTCH1
Compartment: Nucleus
Evidence (PubMed): 11604511

Step 17. Binding
Participants: PSEN1, PSENEN
Compartment: endoplasmic reticulum
Evidence (PubMed): 12522139

Step 18. Binding
Participants: STAT3, HES1
Compartment: Nucleus
Evidence (PubMed): 15156153

Step 19. Binding
Participants: RBPJ, HDAC1
Evidence (PubMed): 9694793

Step 20. Binding
Participants: NOTCH1, PSEN2
Evidence (PubMed): 11518718

Step 21. Binding
Participants: JAG1, NOTCH2
Compartment: extracellular region
Evidence (PubMed): 10958687

Step 22. Binding
Participants: PSENEN, PSEN1
Compartment: cis Golgi network
Evidence (PubMed): 12522139

Step 23. Binding
Participants: NOTCH2, CNTN1
Compartment: lipid raft
Evidence (PubMed): 14567914

Step 24. Binding
Participants: NOTCH4, FBXW7
Evidence (PubMed): 11585921

Step 25. Transport
Reaction: STAT3 [cytoplasm] => STAT3 [Nucleus]
Evidence (PubMed): 15156153

Step 26. Binding
Participants: NOTCH1:RBPJ, MAML3
Compartment: Nucleus
Where:
  NOTCH1:RBPJ = complex of NOTCH1, RBPJ
Evidence (PubMed): 12370315

Step 27. Binding
Participants: JAG2, NOTCH3
Compartment: extracellular region
Evidence (PubMed): 11006133

Step 28. Binding
Participants: PSEN1, NOTCH1
Compartment: early endosome
Evidence (PubMed): 10077672, 14622115

Step 29. Binding
Participants: TLE1, HES1
Evidence (PubMed): 11486045, 8687460

Step 30. Binding
Participants: HEY2, NCOR1
Evidence (PubMed): 11486045

Step 31. Binding
Participants: NOTCH3, PCAF (KAT2B)
Compartment: Nucleus
Evidence (PubMed): 11404076

Step 32. Transport
Reaction: NOTCH2:GSK3B [cytoplasm] => NOTCH2:GSK3B [Nucleus]
Where:
  NOTCH2:GSK3B = complex of NOTCH2, GSK3B
Evidence (PubMed): 12794074

Step 33. Binding
Participants: NOTCH1, SMAD3
Evidence (PubMed): 14638857

Step 34. Binding
Participants: HEY2, SIN3A
Evidence (PubMed): 11486045

Step 35. Binding
Participants: NOTCH1, MAML3
Compartment: Nucleus
Evidence (PubMed): 12370315

Step 36. Binding
Participants: HES1, HEY2
Evidence (PubMed): 11486045, 12548545

Step 37. Binding
Participants: NOTCH1, EP300:PCAF (KAT2B):SMAD1
Where:
  EP300:PCAF (KAT2B):SMAD1 = complex of EP300, PCAF (KAT2B), SMAD1
Evidence (PubMed): 14500836

Step 38. Binding
Participants: NOTCH4:RBPJ, MAML3
Compartment: Nucleus
Where:
  NOTCH4:RBPJ = complex of NOTCH4, RBPJ
Evidence (PubMed): 12370315

Step 39. Binding
Participants: STAT3, JAK2
Evidence (PubMed): 15156153

Step 40. Binding
Participants: CUL1, FBXW7
Evidence (PubMed): 11585921

Step 41. Binding
Participants: NOTCH1, BLOC1S1
Compartment: Nucleus
Evidence (PubMed): 10747963

Step 42. Binding
Participants: WDR12, NOTCH1
Compartment: Nucleus
Evidence (PubMed): 11827460

Step 43. Binding
Participants: NOTCH3, MAML3
Compartment: Nucleus
Evidence (PubMed): 12370315

Step 44. Binding
Participants: NOTCH1, NUMB
Evidence (PubMed): 8755477, 12682059

Step 45. Binding
Participants: NOTCH1, LCK:PIK3R1:PIK3R2
Compartment: Nucleus
Where:
  LCK:PIK3R1:PIK3R2 = complex of LCK, PIK3R1, PIK3R2
Evidence (PubMed): 14583609

Step 46. Binding
Participants: NOTCH4, MAML3
Compartment: Nucleus
Evidence (PubMed): 12370315

Step 47. Binding
Participants: NOTCH3, MAML2
Compartment: Nucleus
Evidence (PubMed): 12370315

Step 48. Binding
Participants: NOTCH4, PSEN1
Evidence (PubMed): 11518718

Step 49. Binding
Participants: CIR (CIRSR), RBPJ
Compartment: Nucleus
Evidence (PubMed): 9874765

Step 50. Binding
Participants: FHL1, HIVEP3
Evidence (PubMed): 14999091

Step 51. Binding
Participants: NOTCH3, RBPJ
Evidence (PubMed): 10433920, 11518718

Step 52. Binding
Participants: NOTCH2, GSK3B
Compartment: Nucleus
Evidence (PubMed): 12794074

Step 53. Binding
Participants: NOTCH3, PSEN2
Evidence (PubMed): 11518718

Step 54. Binding
Participants: PCAF (KAT2B), NOTCH1
Compartment: Nucleus
Evidence (PubMed): 10747963

Step 55. Binding
Participants: PSEN2, NOTCH2
Evidence (PubMed): 11518718

Step 56. Binding
Participants: NOTCH1, NOV (CCN3)
Evidence (PubMed): 12050162

Step 57. Binding
Participants: RBPJ:NOTCH1, MAML1
Where:
  RBPJ:NOTCH1 = complex of RBPJ, NOTCH1
Evidence (PubMed): 12644465

Step 58. Binding
Participants: NCOR2, RBPJ
Evidence (PubMed): 9694793

Step 59. Transport
Reaction: NCOR2 [Nucleus] => NCOR2 [cytoplasm]
Evidence (PubMed): 12589049

Step 60. Binding
Participants: NOTCH3, SNW1
Compartment: Nucleus
Evidence (PubMed): 11404076

Step 61. Transport
Reaction: RELA [Nucleus] => RELA [cytoplasm]
Evidence (PubMed): 11884528

Step 62. Binding
Participants: NOTCH2:RBPJ, MAML2
Compartment: Nucleus
Where:
  NOTCH2:RBPJ = complex of NOTCH2, RBPJ
Evidence (PubMed): 12370315

Step 63. Binding
Participants: SNW1, RBPJ
Compartment: Nucleus
Evidence (PubMed): 10713164

Step 64. Binding
Participants: FHL1, RBPJ
Evidence (PubMed): 14999091

Step 65. Binding
Participants: NOTCH2:RBPJ, MAML3
Compartment: Nucleus
Evidence (PubMed): 12370315

Step 66. Binding
Participants: LEF1, NOTCH1
Evidence (PubMed): 11604490

Step 67. Binding
Participants: HDAC1, MAGEA1
Compartment: Nucleus
Evidence (PubMed): 15316101

Step 68. Binding
Participants: NOTCH2, DLL1
Compartment: extracellular region
Evidence (PubMed): 10958687

Step 69. Binding
Participants: NOTCH4, RBPJ
Evidence (PubMed): 11518718

Step 70. Binding
Participants: NOTCH2, MAML2
Compartment: Nucleus
Evidence (PubMed): 12370315

Step 71. Binding
Participants: APP, NUMB
Evidence (PubMed): 12011466

Step 72. Binding
Participants: HES5, STAT3
Compartment: Nucleus
Evidence (PubMed): 15156153

Step 73. Binding
Participants: NCOR2, SNW1
Compartment: Nucleus
Evidence (PubMed): 10713164

Step 74. Binding
Participants: NOTCH1, SNW1
Compartment: Nucleus
Evidence (PubMed): 11404076, 10713164

Step 75. Binding
Participants: NOTCH3:RBPJ, MAML2
Compartment: Nucleus
Where:
  NOTCH3:RBPJ = complex of NOTCH3, RBPJ
Evidence (PubMed): 12370315

Step 76. Binding
Participants: NOTCH2, MAML3
Compartment: Nucleus
Evidence (PubMed): 12370315

Step 77. Binding
Participants: NOTCH3:RBPJ, MAML3
Compartment: Nucleus
Evidence (PubMed): 12370315

Step 78. Binding
Participants: ASCL1, EP300
Compartment: Nucleus
Evidence (PubMed): 11564735

Step 79. Binding
Participants: NOTCH4, MAML2
Compartment: Nucleus
Evidence (PubMed): 12370315

Step 80. Binding
Participants: NOTCH1:RBPJ, MAML2
Compartment: Nucleus
Evidence (PubMed): 12370315

Step 81. Transport
Reaction: NCOR1 [Nucleus] => NCOR1 [cytoplasm]
Evidence (PubMed): 12589049, 11884528

Step 82. Binding
Participants: NOTCH1, MAML1
Compartment: Nucleus
Evidence (PubMed): 11101851

Step 83. Binding
Participants: NOTCH1, CNTN1
Compartment: lipid raft
Evidence (PubMed): 14567914

Step 84. Binding
Participants: SNW1, MAGEA1
Compartment: Nucleus
Evidence (PubMed): 15316101

Step 85. Binding
Participants: NOTCH1, NFKB1
Compartment: Nucleus
Evidence (PubMed): 11418662, 8642313

Step 86. Transport
Reaction: NOTCH3 [plasma membrane] => NOTCH3 [Nucleus]
Evidence (PubMed): 11518718

Step 87. Binding
Participants: HDAC2, CIR (CIRSR)
Compartment: Nucleus
Evidence (PubMed): 9874765

Step 88. Binding
Participants: TLE1, HES6
Compartment: Nucleus
Evidence (PubMed): 11551980

Step 89. Binding
Participants: NOTCH1, YY1
Compartment: Nucleus
Evidence (PubMed): 12913000

Step 90. Binding
Participants: APP, NUMBL
Evidence (PubMed): 12011466

Step 91. Binding
Participants: JAG2, NOTCH1
Compartment: extracellular region
Evidence (PubMed): 11006133

Step 92. Transport
Reaction: NOTCH2 [plasma membrane] => NOTCH2 [Nucleus]
Evidence (PubMed): 11518718

Step 93. Binding
Participants: SAP30, CIR (CIRSR)
Compartment: Nucleus
Evidence (PubMed): 9874765

Step 94. Binding
Participants: PSEN1, NOTCH1
Compartment: plasma membrane
Evidence (PubMed): 10077672, 14622115

Step 95. Binding
Participants: NUMBL, NOTCH1
Evidence (PubMed): 9169836

Step 96. Binding
Participants: NOTCH1, ITCH
Evidence (PubMed): 10940313

Step 97. Binding
Participants: HES1, HES6
Evidence (PubMed): 10851137

Step 98. Binding
Participants: NOTCH3, MAML1
Compartment: Nucleus
Evidence (PubMed): 11101851

Step 99. Binding
Participants: HES5, JAK2
Compartment: Nucleus
Evidence (PubMed): 15156153

Step 100. Binding
Participants: NOTCH1, RBPJ
Evidence (PubMed): 7566092, 8749394

Step 101. Binding
Participants: NOTCH4, MAML1
Compartment: Nucleus
Evidence (PubMed): 11101851

Step 102. Binding
Participants: NCOR1, RBPJ
Evidence (PubMed): 9694793

Step 103. Transport
Reaction: NOTCH2 [Golgi apparatus] => NOTCH2 [plasma membrane]
Evidence (PubMed): 9244302

Step 104. Binding
Participants: DLL4, NOTCH1
Compartment: plasma membrane
Evidence (PubMed): 17533181, 11739188

Step 105. Binding
Participants: PCAF (KAT2B), SMAD1
Evidence (PubMed): 14500836

Step 106. Binding
Participants: PSEN1, NOTCH2
Evidence (PubMed): 11518718

Step 107. Binding
Participants: NOTCH1, MAML2
Compartment: Nucleus
Evidence (PubMed): 12370315

Step 108. Binding
Participants: NOTCH3, PSEN1
Evidence (PubMed): 11518718

Step 109. Binding
Participants: NOTCH1, FBXW7
Evidence (PubMed): 11461910, 11425854

Step 110. Binding
Participants: NOTCH4:RBPJ, MAML2
Compartment: Nucleus
Evidence (PubMed): 12370315

Step 111. Binding
Participants: NOTCH4, PSEN2
Evidence (PubMed): 11518718

Step 112. Binding
Participants: ITCH, NUMB
Evidence (PubMed): 12682059

Step 113. Binding
Participants: SMAD3, SMAD4
Evidence (PubMed): 14638857

Step 114. Binding
Participants: PSEN1, DLL1
Compartment: plasma membrane
Evidence (PubMed): 12794186

Step 115. Binding
Participants: EP300, MAML1
Evidence (PubMed): 12050117

Step 116. Transport
Reaction: DLL1 [plasma membrane] => DLL1 [Nucleus]
Evidence (PubMed): 12794186

Step 117. Binding
Participants: NOTCH1, JAG1
Compartment: extracellular region
Evidence (PubMed): 11006133

Step 118. Binding
Participants: NOTCH4, DLL4
Evidence (PubMed): 12814948

Step 119. Binding
Participants: NOTCH1, DTX1
Evidence (PubMed): 11564735

Step 120. Binding
Participants: FBXW7, SKP1A
Evidence (PubMed): 11585921

Step 121. Binding
Participants: DLL3, NOTCH1
Compartment: plasma membrane
Evidence (PubMed): 18676613

Step 122. Binding
Participants: JAG1, NOTCH3
Compartment: extracellular region
Evidence (PubMed): 11006133

Step 123. Protein cleavage
Reaction: NOTCH4 => NOTCH4
Enzyme or catalyst: NCSTN:PSEN1:PSEN2:APH1A:PSENEN:APH1B
Where:
  NCSTN:PSEN1:PSEN2:APH1A:PSENEN:APH1B = complex of NCSTN, PSEN1, PSEN2, APH1A, PSENEN, APH1B
Evidence (PubMed): 11518718

Step 124.
Reaction: NOTCH1 => NOTCH1 {glycosylated residue}
Enzyme or catalyst: POFUT1
Evidence (PubMed): 12697902

Step 125. Protein cleavage
Reaction: APP => APP
Enzyme or catalyst: NCSTN:PSEN1:PSEN2:APH1A:PSENEN:APH1B
Evidence (PubMed): 12011466

Step 126.
Reaction: NOTCH1 => NOTCH1 {glycosylated residue}
Enzyme or catalyst: LFNG
Evidence (PubMed): 10934472

Step 127.
Reaction: DLL1 => DLL1 {glycosylated residue}
Enzyme or catalyst: POFUT1
Evidence (PubMed): 12036964

Step 128. Protein cleavage
Reaction: DLL1 => DLL1
Enzyme or catalyst: NCSTN:PSEN1:PSEN2:APH1A:PSENEN:APH1B
Evidence (PubMed): 12551931

Step 129. Ubiquitination
Reaction: TCF3 => TCF3 {ubiquitinated lysine}
Enzyme or catalyst: CUL1:RBX1:SKP2:SKP1A
Where:
  CUL1:RBX1:SKP2:SKP1A = complex of CUL1, RBX1, SKP2, SKP1A
Evidence (PubMed): 14592976

Step 130. Ubiquitination
Reaction: NOTCH1 => NOTCH1 {ubiquitinated lysine}
Enzyme or catalyst: CUL1:FBXW7:SKP1A
Where:
  CUL1:FBXW7:SKP1A = complex of CUL1, FBXW7, SKP1A
Evidence (PubMed): 11585921, 11461910, 11425854

Step 131. Protein cleavage
Reaction: NOTCH1 => NOTCH1
Enzyme or catalyst: NCSTN:PSEN1:PSEN2:APH1A:PSENEN:APH1B
Evidence (PubMed): 11408475

Step 132. Protein cleavage
Reaction: NOTCH2 => NOTCH2
Enzyme or catalyst: NCSTN:PSEN1:PSEN2:APH1A:PSENEN:APH1B
Evidence (PubMed): 11518718

Step 133. Phosphorylation
Reaction: NOTCH2 => NOTCH2 {O-phospho-threonine at 2074, O-phospho-threonine at 2068, O-phospho-serine at 2093, O-phospho-serine at 2070}
Enzyme or catalyst: GSK3B
Evidence (PubMed): 12794074

Step 134. Phosphorylation
Reaction: TCF3 => TCF3 {phosphorylated}
Enzyme or catalyst: MAPK1
Evidence (PubMed): 14592976

Step 135. Protein cleavage
Reaction: NOTCH1 => NOTCH1
Enzyme or catalyst: FURIN
Evidence (PubMed): 9653148

Step 136. Protein cleavage
Reaction: JAG2 => JAG2
Enzyme or catalyst: NCSTN:PSEN1:PSEN2:APH1A:PSENEN:APH1B
Evidence (PubMed): 12551931

Step 137.
Reaction: NOTCH2 => NOTCH2 {glycosylated residue}
Enzyme or catalyst: LFNG
Evidence (PubMed): 10934472, 11346656

Step 138.
Reaction: JAG1 => JAG1 {glycosylated residue}
Enzyme or catalyst: MFNG
Evidence (PubMed): 12036964

Step 139. Protein cleavage
Reaction: NOTCH1 => NOTCH1
Enzyme or catalyst: ADAM17
Evidence (PubMed): 10882063

Step 140. Ubiquitination
Reaction: NOTCH4 => NOTCH4 {ubiquitinated lysine}
Enzyme or catalyst: CUL1:FBXW7:SKP1A
Evidence (PubMed): 11585921

Step 141. Protein cleavage
Reaction: NOTCH3 => NOTCH3
Enzyme or catalyst: NCSTN:PSEN1:PSEN2:APH1A:PSENEN:APH1B
Evidence (PubMed): 11518718

Step 142.
Reaction: DLL1 => DLL1 {glycosylated residue}
Enzyme or catalyst: MFNG
Evidence (PubMed): 12036964

Step 143. Protein cleavage
Reaction: DLL1 => DLL1
Enzyme or catalyst: ADAM10
Evidence (PubMed): 12794186

Step 144.
Reaction: JAG1 => JAG1 {glycosylated residue}
Enzyme or catalyst: POFUT1
Evidence (PubMed): 12036964

Step 145.
Reaction: NOTCH2 => NOTCH2 {glycosylated residue}
Enzyme or catalyst: MFNG
Evidence (PubMed): 11346656

Step 146. Phosphorylation
Reaction: TCF3 => TCF3 {phosphorylated}
Enzyme or catalyst: MAPK3
Evidence (PubMed): 14592976

Step 147. Ubiquitination
Reaction: NOTCH1 => NOTCH1 {ubiquitinated lysine}
Enzyme or catalyst: ITCH:NUMB
Where:
  ITCH:NUMB = complex of ITCH, NUMB
Evidence (PubMed): 12682059

Participating genes (78): ADAM10, ADAM17, APH1A, APH1B, APP, ASCL1, BLOC1S1, CCN3, CIRSR, CNTN1, CUL1, DLL1, DLL3, DLL4, DTX1, EP300, FBXW7, FHL1, FURIN, GSK3B, HDAC1, HDAC2, HES1, HES5, HES6, HEY1, HEY2, HIVEP3, ITCH, JAG1, JAG2, JAK2, KAT2B, LCK, LEF1, LFNG, MAGEA1, MAML1, MAML2, MAML3, MAPK1, MAPK3, MEF2C, MFNG, NCOR1, NCOR2, NCSTN, NFKB1, NOTCH1, NOTCH2, NOTCH3, NOTCH4, NUMB, NUMBL, PIK3R1, PIK3R2, POFUT1, PSEN1, PSEN2, PSENEN, RBPJ, RBX1, RELA, RING1, SAP30, SIN3A, SKP1, SKP2, SMAD1, SMAD3, SMAD4, SNW1, SPEN, STAT3, TCF3, TLE1, WDR12, YY1